Pathway figure: Hereditary hemorrhagic telangiectasia is a genetically heterogeneous disorder caused by mutations in several genes in the TGFB/BMP signaling pathway
Paper: Hereditary hemorrhagic telangiectasia: genetics and molecular diagnostics in a new era. Jamie McDonald, et al. Front Genet. 2015;6:1. PMC4306304, F1
Possible Homo sapiens genes, matched automatically to the figure's text: ENG, SMAD5, SMAD1, SMAD4, ID1

Caption: Hereditary hemorrhagic telangiectasia is a genetically heterogeneous disorder caused by mutations in several genes in the TGF-β/BMP signaling pathway. BMP9 binds to specific type I (R-I; namely ALK1) and type II (R-II) cell surface receptors that exhibit serine/threonine kinase activity, as well as to the auxiliary receptor endoglin. Upon ligand binding, the R-II transphosphorylates ALK1 (R-I), which then propagates the signal by phosphorylating receptor-regulated Smads (R-Smads) Smad1/5/8. Once phosphorylated, R-Smads form heteromeric complexes with Smad4 and translocate into the nucleus where they regulate transcriptional activity of target genes, including Id1. Endoglin, ALK1, BMP9, and Smad4 proteins are encoded by ENG, ACVRL1, GDF2, and SMAD4, whose pathogenic mutations give rise to HHT and JP/HHT, respectively. This figure was adapted from ().
